Causal activity model. Organism: Danio rerio.

1. activity of pcdh19 [PMID 35460869]
   is causally upstream of or within excitatory postsynaptic potential [PMID 35460869]
2. activity of pcdh19 [PMID 35460869]
   is causally upstream of or within regulation of neuronal action potential [PMID 35460869]
Other statements:
- excitatory postsynaptic potential
- molecular_function
- pcdh19
- regulation of neuronal action potential

Gene products: pcdh19

Model: Regulation of neuronal action potential enabled by pcdh19 Drer